doxylamine succinate
Homo sapiens, Comparative Toxicogenomics Database, MeSH C035385

Doxylamine succinate results in decreased expression of mRNA:
- ALDH1A2, FOXC2, MEOX1, MESP2 (PMID 31711903)
- IL24 (PMID 32816093)

Doxylamine succinate results in increased expression of mRNA:
- NEUROG2 (PMID 31711903)

Effects on cell and tissue processes:
- doxylamine succinate affects cell differentiation, in Embryo, Mammalian, Stem Cells (PMID 31711903)
